7-(deoxyadenosin-N(6)--yl)aristolactam II
Mus musculus, Comparative Toxicogenomics Database, MeSH C405699

Interactions in context:
- [[alpha-naphthoflavone results in decreased activity of CYP1A2 protein] co-treated with [alpha-naphthoflavone results in decreased activity of CYP1A1 protein]] inhibits the reaction [aristolochic acid I results in increased abundance of [7-(deoxyadenosin-N(6)-yl)aristolactam I co-treated with 7-(deoxyguanosin-N(2)-yl)aristolactam I co-treated with 7-(deoxyadenosin-N(6)--yl)aristolactam II]] (PMID 21932800)
- CYP1A1 protein affects the reaction [[Thioctic Acid results in decreased activity of POR protein] inhibits the reaction [aristolochic acid I results in increased abundance of [7-(deoxyadenosin-N(6)-yl)aristolactam I co-treated with 7-(deoxyguanosin-N(2)-yl)aristolactam I co-treated with 7-(deoxyadenosin-N(6)--yl)aristolactam II]]] (PMID 21932800)
- [CYP1A1 protein co-treated with CYP1A2 protein] affects the reaction [[Thioctic Acid results in decreased activity of POR protein] inhibits the reaction [aristolochic acid I results in increased abundance of [7-(deoxyadenosin-N(6)-yl)aristolactam I co-treated with 7-(deoxyguanosin-N(2)-yl)aristolactam I co-treated with 7-(deoxyadenosin-N(6)--yl)aristolactam II]]] (PMID 21932800)
- CYP1A1 protein promotes the reaction [aristolochic acid I results in increased abundance of [7-(deoxyadenosin-N(6)-yl)aristolactam I co-treated with 7-(deoxyguanosin-N(2)-yl)aristolactam I co-treated with 7-(deoxyadenosin-N(6)--yl)aristolactam II]] (PMID 21932800)
- [ellipticine results in decreased activity of CYP1A1 protein] inhibits the reaction [aristolochic acid I results in increased abundance of [7-(deoxyadenosin-N(6)-yl)aristolactam I co-treated with 7-(deoxyguanosin-N(2)-yl)aristolactam I co-treated with 7-(deoxyadenosin-N(6)--yl)aristolactam II]] (PMID 21932800)
- CYP1A2 protein promotes the reaction [aristolochic acid I results in increased abundance of [7-(deoxyadenosin-N(6)-yl)aristolactam I co-treated with 7-(deoxyguanosin-N(2)-yl)aristolactam I co-treated with 7-(deoxyadenosin-N(6)--yl)aristolactam II]] (PMID 21932800)
- [furafylline results in decreased activity of CYP1A2 protein] inhibits the reaction [aristolochic acid I results in increased abundance of [7-(deoxyadenosin-N(6)-yl)aristolactam I co-treated with 7-(deoxyguanosin-N(2)-yl)aristolactam I co-treated with 7-(deoxyadenosin-N(6)--yl)aristolactam II]] (PMID 21932800)
- [Thioctic Acid results in decreased activity of POR protein] inhibits the reaction [aristolochic acid I results in increased abundance of [7-(deoxyadenosin-N(6)-yl)aristolactam I co-treated with 7-(deoxyguanosin-N(2)-yl)aristolactam I co-treated with 7-(deoxyadenosin-N(6)--yl)aristolactam II]] (PMID 21932800)

Effects on cell and tissue processes:
- [aristolochic acid I results in increased cellular response to DNA damage stimulus] which results in increased abundance of 7-(deoxyadenosin-N(6)--yl)aristolactam II, in Kidney (PMID 31602497)
- [aristolochic acid I results in increased cellular response to DNA damage stimulus] which results in increased abundance of 7-(deoxyadenosin-N(6)--yl)aristolactam II, in Liver (PMID 31602497)
- [aristolochic acid I results in increased cellular response to DNA damage stimulus] which results in increased abundance of 7-(deoxyadenosin-N(6)--yl)aristolactam II, in Urinary Bladder (PMID 31602497)
